Organism: Deinococcus radiodurans R1
Source: RegPrecise 3
Regulator type: RNA regulatory element
Size: 1 genes in 1 operons
Method: comparative genomics reconstruction; positions are relative to the first gene's start codon

Regulated operons:
- glyS. Element: CGTTGAACCGCAGGA... at -260 (score 15.1). Genes: glyS (DR2059): Glycyl-tRNA synthetase (EC 6.1.1.14).

Regulon: T-box(Gly) regulon
Biological process: Amino acid metabolism
Effector: Gly-tRNA
Regulator family: RF00230
Regulog: T-box(Gly) - Deinococcus-Thermus
